TTLL5 (tubulin tyrosine ligase-like family, member 5)
Signalling relations curated in SPIKE. Organism: Homo sapiens.

Interacts with: CDKN1A (IP) [PMID 16169070]